Pathway: CTP biosynthesis via salvage pathway
Organism: Klebsiella pneumoniae subsp. pneumoniae (strain ATCC 700721 / MGH 78578)

Class: Pyrimidine metabolism

Sub-pathway: CTP from cytidine
Step 1 of 3: Uridine kinase, gene udk (KPN78578_24760), UniProt A6TBG6, EC 2.7.1.48
  uridine + ATP = UMP + ADP + H(+) [RHEA:16825]
  cytidine + ATP = CMP + ADP + H(+) [RHEA:24674]
  Location: Cytoplasm
  Evidence for the pathway: by sequence model
